L-histidine biosynthesis in Scheffersomyces stipitis (strain ATCC 58785 / CBS 6054 / NBRC 10063 / NRRL Y-11545) (Yeast) (Pichia stipitis)

Class: Amino-acid biosynthesis

Sub-pathway: L-histidine from 5-phospho-alpha-D-ribose 1-diphosphate
Step 6 of 9: Imidazoleglycerol-phosphate dehydratase, gene HIS3, UniProt Q9C1D4, EC 4.2.1.19
  D-erythro-1-(imidazol-4-yl)glycerol 3-phosphate = 3-(imidazol-4-yl)-2-oxopropyl phosphate + H2O [RHEA:11040]
